superoxide radicals degradation in an organism that the file does not name
Subsystem of OptFlux repository model iCyh755, a genome-scale metabolic model of an organism that the file does not name. It holds 1 reaction and 1 gene.
The model file names no subsystems; reactions are grouped by the subsystem or pathway that their identifiers have in BiGG, VMH, KEGG or MetaCyc, so a group may be only a fragment of its pathway.

reaction | equation | compartment | EC | gene rule | PMID
rxn00206: Superoxide:superoxide oxidoreductase | 2 H+ + 2 O2- → O2 + H2O2 | cytosol | 1.15.1.1 | Cyan8802_0435 | -